Glyoxylate Metabolism in an organism that the file does not name
Subsystem of Published model iMP429_fixed, a genome-scale metabolic model of an organism that the file does not name. It holds 1 reaction and 1 gene.
The model file names no subsystems; reactions are grouped by the subsystem or pathway that their identifiers have in BiGG, VMH, KEGG or MetaCyc, so a group may be only a fragment of its pathway.

- ATP(4-) + (R)-Glycerate -> 3-Phospho-D-glycerate + ADP + proton in the cytosol. glycerate kinase (EC 2.7.1.31), encoded by stu0633.